Plausible biosynthetic pathway of lobanes and prenyleudesmane-type diterpenoids
Isolation of Lobane and Prenyleudesmane Diterpenoids from the Soft Coral Lobophytum varium. Chuan-Hsiang Chang, et al. Mar Drugs. 2020 Apr;18(4):223. PMC7230303, S1

Automatic matches of the figure's words to Homo sapiens gene names (unchecked): COPE
